GDI1
Organism: Homo sapiens
Identifier: P31150
Protein name: Rab GDP dissociation inhibitor alpha

Regulation collected from pathway and interaction resources:
MAPK11 (Mitogen-activated protein kinase 11) activates GDI1 [NCI-PID, Wang; PMID 11239470]
MAPK14 (Mitogen-activated protein kinase 14) activates GDI1 [NCI-PID, Wang; PMID 11239470]
hsa-miR-483-5p targets the mRNA of GDI1 [miRTarBase; PMID 24710410]
Binding partners, no direction known: CDC42 [HPRD, SPIKE; PMID 11583574, 16713569]; LNX1 [HINT, IntAct; PMID 25910212, 25416956]; RAB1A [HINT, IntAct; PMID 19942850, 26496610, 33961781, 35271311]; RAB1B [BioGRID, HINT, HPRD, SPIKE; PMID 8836150, 33961781, 35271311, 16713569]; RAB24 [HINT, SPIKE; PMID 20562859, 33961781, 35271311]; RAB4A [HINT, IntAct; PMID 19570034, 26496610, 33961781, 35271311]; RAB6A [HINT, HPRD; PMID 33961781, 35271311, 8175798]; RAB9A [BioGRID, HINT, HPRD; PMID 7744738, 26496610, 33961781, 35271311]; RABAC1 [HPRD, SPIKE; PMID 10751420, 16713569]; RAC2 [HPRD, SPIKE; PMID 9490022, 16713569]; RHOH [HPRD, SPIKE; PMID 11809807, 16713569]; UBQLN4 [HPRD, SPIKE; PMID 16713569]; USP25 [HINT, IntAct; PMID 33961781, 35914814]

Intercellular roles and location: intracellular